Ortholog: paired-like homeodomain transcription factor 2
KEGG ortholog K04686
Symbol: PITX2

## Pathways
TGF-beta signaling pathway (map04350)

## Diseases
Axenfeld-Rieger syndrome (H00620)
Ring dermoid of cornea (H01149)
Anterior segment dysgenesis (H01159)

## Functional classification
KEGG Orthology (KO) > Brite Hierarchies > Protein families: genetic information processing > Transcription factors
Transcription factors > Eukaryotic type > Helix-turn-helix > Homeo domain Paired-related

## Genes in model organisms
Homo sapiens (human): PITX2
Mus musculus (house mouse): Pitx2
Rattus norvegicus (rat): Pitx2
Danio rerio (zebrafish): pitx2

## References
Essner JJ et al. Mesendoderm and left-right brain, heart and gut development are differentially regulated by pitx2 isoforms. Development 127:1081-93 (2000) PMID:10662647
